Causal activity model. Organism: Homo sapiens, Human alphaherpesvirus 1 strain F.

1. receptor ligand inhibitor activity, enabled by TMEFF1 [direct assay: PMID 39048823]
   input: gB [PMID 39048823]
   occurs in: plasma membrane (part of neuron) [PMID 39048830]
   part of: host-mediated suppression of symbiont invasion [PMID 39048823]
   directly negatively regulates (-) step 2 (gB receptor ligand activity) [direct assay: PMID 39048823]

2. receptor ligand activity, enabled by gB [direct assay: PMID 25428876]
   input: MYH10 [PMID 25428876]
   occurs in: virion membrane [GO_REF:0000024]
   part of: symbiont entry into host cell [PMID 25428876]
   directly positively regulates (+) step 3 (MYH10 virus receptor activity) [direct assay: PMID 20944748]

3. virus receptor activity, enabled by MYH10 [direct assay: PMID 25428876]
   occurs in: cell surface [PMID 25428876]
   part of: symbiont entry into host cell [PMID 25428876]

Gene products: MYH10, TMEFF1, gB

Model: TMEFF1 restricts herpes simplex virus 1 (HHV-1) in the brain by blocking the association between MYH10 and the viral envelope glycoprotein B (Human).